Channels;SodiumChannels;Voltage_gated_ion_channels
Organism: Homo sapiens
Source: Surfaceome, subclasses

Members (10):
1. SCN10A, SCN11A, SCN1A, SCN2A, SCN3A, SCN4A, SCN5A, SCN7A, SCN8A, SCN9A